Bile duct regeneration in different disease conditions
Recent advances in the morphological and functional heterogeneity of the biliary epithelium. Yuyan Han, et al. Exp Biol Med (Maywood). ;238(5):549-565. PMC3965268, F4

Model of bile duct regeneration in different disease conditions. Stem cell niches are located in the canals of Hering and peribiliary glands. Different events and diseases lead the damage of different cell population. The Wnt signalling plays important role in stem cell expansion. Moreover, bipotent cells differentiate into cholangiocytes after the activation of Notch pathway. During cholangiopathies only large cholangiocytes are the target cells of the damage and they start to proliferate leading to the activation and proliferation of small cholangiocytes. During some conditions such as ‘ductopenic diseases’, the number of small and large bile ducts is reduced leading the activation of the hepatic progenitor cells. HPC: hepatic stem/progenitor cells; BTSC: biliary tree stem cells; PBC: primary biliary cirrhosis; PSC: primary sclerosing cholangitis. (A color version of this figure is available in the online journal)

Possible Homo sapiens genes, matched automatically to the figure's text: WNT16, WNT3A, WNT8A, WNT1, NOTCH4, LARGE1, WNT10A, NOTCH1, WNT3, WNT6, WNT5A, WNT4, NOTCH2, NOTCH3, WNT5B, WNT7B, WNT9B, WNT2, WNT9A, WNT7A, WNT2B, WNT8B, WNT10B, WNT11
